Pathway: CMP-3-deoxy-D-manno-octulosonate biosynthesis
Organism: Bartonella henselae (strain ATCC 49882 / DSM 28221 / CCUG 30454 / Houston 1) (Rochalimaea henselae)

Class: Nucleotide-sugar biosynthesis

Sub-pathway: CMP-3-deoxy-D-manno-octulosonate from 3-deoxy-D-manno-octulosonate and CTP
Step 1 of 1: 3-deoxy-manno-octulosonate cytidylyltransferase, gene kdsB (BH02360), UniProt Q6G4U6, EC 2.7.7.38
  3-deoxy-alpha-D-manno-oct-2-ulosonate + CTP = CMP-3-deoxy-beta-D-manno-octulosonate + diphosphate [RHEA:23448]
  Location: Cytoplasm
  Evidence for the pathway: by sequence model
